Reaction: (2S)-1-O-(7Z,10Z)-hexadecadienoyl-2-O-linoleoyl-3-O-beta-D-galactopyranosyl-sn-glycerol = 1-(9Z,12Z-octadecadienoyl)-2-(7Z,10Z,13Z-hexadecatrienoyl)-3-beta-D-galactosyl-sn-glycerol
Not balanced or not checked.
Compounds:
- (2S)-1-O-(7Z,10Z)-hexadecadienoyl-2-O-linoleoyl-3-O-beta-D-galactopyranosyl-sn-glycerol (MNXM6594; chebi:83006), C43H74O10, charge 0, SMILES CCCCC/C=C\C/C=C\CCCCCCCC(=O)OC[C@H](CO[C@@H]1O[C@H](CO)[C@H](O)[C@H](O)[C@H]1O)OC(=O)CCCCC/C=C\C/C=C\CCCCC
- 1-(9Z,12Z-octadecadienoyl)-2-(7Z,10Z,13Z-hexadecatrienoyl)-3-beta-D-galactosyl-sn-glycerol (MNXM7976; slm:000500534), C43H72O10, charge 0, SMILES CC/C=C\C/C=C\C/C=C\CCCCCC(=O)O[C@H](COC(=O)CCCCCCC/C=C\C/C=C\CCCCC)CO[C@@H]1O[C@H](CO)[C@H](O)[C@H](O)[C@H]1O

The same reaction in each source database:
- ModelSEED: 1-(9Z,12Z-octadecadienoyl)-2-(7Z,10Z-hexadecadienoyl)-3-O-beta-D-galactosyl-sn-glycerol = 2 H+ + 1-(9Z,12Z-octadecadienoyl)-2-(7Z,10Z,13Z-hexadecatrienoyl)-3-O-beta-D-galactosyl-sn-glycerol

Names: RXN-8306.c; RXN-8306.d; RXN-8306; rxn1340_r
EC numbers: 1.14.99.-
Source identifiers: ModelSEED rxn24785, ModelSEED rxn24786, ModelSEED rxn32341
MetaNetX MNXR177169
